A biosynthetic gene cluster
Organism: Limosilactobacillus reuteri (NCBI taxon 1598)
Biosynthetic class: NRPS, Type I
Locus: KJ659887.1, positions 1-12291. Evidence linking the locus to the compound: Knock-out studies [doi:10.1128/AEM.03691-14]; Knock-out studies [doi:10.1093/lambio/ovae007]
Annotation: completeness unknown, quality questionable.

References: doi:10.1128/AEM.03691-14, doi:10.1093/lambio/ovae007, doi:10.1038/srep04721, PMID 10934421, doi:10.1128/aem.03691-14, doi:10.1128/AEM.66.10.4325-4333.2000

This cluster makes Reutericyclin (MIBiG BGC0003277).

Compounds
- Reutericyclin: C20H31NO4, 349.2253 Da; SMILES CCCCCCC/C=C/C(=O)N1[C@@H](C(=C(C1=O)C(=O)C)O)CC(C)C; bioactivity: Cytotoxicity (tested, not observed); structure evidence: NMR [doi:10.1038/srep04721]; NMR [PMID 10934421]; NMR [doi:10.1128/aem.03691-14]; database ids npatlas:NPA018209